Caption: Importance of the type I IGF receptor and PI3-kinase\Akt pathway in the IGF-protection from anoikis. Representations of the alpha and beta integrins (cyan and light purple) and their activation of Akt via the focal adhesion and FAK signal transduction pathway (green) (a). The homo-tetrameric type I IGF receptor (IGF-IR, pink) has the α-chains of each receptor coloured lighter than the β-chains. The extracellular ligands: insulin (orange), IGF-2 (ochre) and IGF-1 (pale yellow) are shown. Signal transduction from the activated receptor is depicted through IRS-1 via the PI3-kinase, PIP3, mTOR2, PDPK1 and Akt pathway (pink) or the Grb2, SOS, Ras, Raf, MEK1 and MEK2, ERK1 and ERK2 pathway (purple). The downward pointing grey arrow indicates constitutive activation of ERK1 and ERK2. The downward pointing metallic blue arrows indicate that a signal has been transduced from each pathway. The pale gold spheres represent phosphorylated moieties. The GTP on activated Ras is a light yellow sphere and the GDP on inactive Ras an ivory sphere. Uncleaved inactive caspase 3 is shown as a small bright yellow sphere and uncleaved active PARP as a large bright yellow sphere. Cleaved active caspase 3 and cleaved inactive PARP are shown as the equivalent fragmented spheres. Downward pointing larger blue arrows indicate that cell survival and downward pointing red arrows indicate that cell death ensues. Kinase inhibitors (brick red) that inhibit PI3-kinase, LY294002, or Akt, GSK 690693, abrogate the protective effect of IGF on cell survival of unattached cells (b) whereas the MEK1 and MEK2 kinase inhibitor, U0126, does not (c). Inhibition of the type I IGF receptor with the specific inhibitory antibody, figitumumab (brick red), induces anoikis in IGF-stimulated cells or in cells grown in serum (d)
Paper: Insulin-like growth factors are essential to prevent anoikis in oestrogen-responsive breast cancer cells: importance of the type I IGF receptor and PI3-kinase/Akt pathway. Brendan C. Luey, et al. Mol Cancer. 2016;15:8. PMC4722749, Fig. 5
Pathway figure: Importance of the type I IGF receptor and PI3-kinase\Akt pathway in the IGF-protection from anoikis
